Organism: Corynebacterium glutamicum (strain R)

Member: Glycerol-3-phosphate dehydrogenase [NAD(P)+], gene gpsA (cgR_1394), UniProt A4QDT3, EC 1.1.1.94
  dihydroxyacetone phosphate + NADH + H(+) => sn-glycerol 3-phosphate + NAD(+) [RHEA:11092]
  dihydroxyacetone phosphate + NADPH + H(+) => sn-glycerol 3-phosphate + NADP(+) [RHEA:11096]
  Location: Cytoplasm
  Function: Catalyzes the reduction of the glycolytic intermediate dihydroxyacetone phosphate (DHAP) to sn-glycerol 3-phosphate (G3P), the key precursor for phospholipid synthesis.
  Evidence for the pathway: by sequence model

Pathway: glycerophospholipid metabolism (membrane lipid metabolism) in Corynebacterium glutamicum (strain R).
